TRAP-type transport system small permease protein
KEGG ortholog K11689
Symbol: dctQ, yiaM

Pathways
* Two-component system (map02020)

Functional classification
* KEGG Orthology (KO) > Brite Hierarchies > Protein families: signaling and cellular processes > Transporters
* Transporters > Other transporters > Electrochemical potential-driven transporters

Genes in model organisms
* Escherichia coli K-12 MG1655: yiaM
* Pseudomonas aeruginosa PAO1: PA0885, PA5168
* Synechocystis sp. PCC 6803: sll1102

Cross-references
* COG: COG3090 COG4665
* TC: 2.A.56.1 2.A.56.3

References
* Forward JA et al. TRAP transporters: a new family of periplasmic solute transport systems encoded by the dctPQM genes of Rhodobacter capsulatus and by homologs in diverse gram-negative bacteria. J Bacteriol 179:5482-93 (1997) PMID:9287004
* Plantinga TH et al. Functional characterization of the Escherichia coli K-12 yiaMNO transport protein genes. Mol Membr Biol 21:51-7 (2004) doi:10.1080/09687680310001607369
* Thomas GH et al. Novel ligands for the extracellular solute receptors of two bacterial TRAP transporters. Microbiology 152:187-98 (2006) doi:10.1099/mic.0.28334-0
